Participants:
- a 3'-end ribonucleotidyl-ribonucleotide-RNA: GENERIC:18982; reactive part a 3'-terminal ribonucleotidyl-ribonucleotide residue (CHEBI:197502)
- H2O [water]: CHEBI:15377; formula H2O, charge 0; SMILES O
- a 3'-end ribonucleotide-RNA: GENERIC:17428; reactive part a 3'-terminal ribonucleotide residue (CHEBI:74896)
- a ribonucleoside 5'-phosphate [nucleoside 5'-monophosphate(2−)]: CHEBI:58043; formula C5H8O7PR, charge -2; SMILES [1*][C@@H]1O[C@H](COP(=O)([O-])[O-])[C@@H](O)[C@H]1O
- H(+) [hydron]: CHEBI:15378; formula H, charge 1; SMILES [H+]
Reaction SMILES (left to right): *[C@@H]1O[C@H](COP(=O)([O-])O[C@H]2[C@@H](O)[C@H](*)O[C@@H]2COP(*)(=O)[O-])[C@@H](O)[C@H]1O.[H]O[H]>>*[C@@H]1O[C@H](COP(*)(=O)[O-])[C@@H](O)[C@H]1O.[1*][C@@H]1O[C@H](COP(=O)([O-])[O-])[C@@H](O)[C@H]1O.[H+]
Status: approved, chemically balanced.

Enzymes curated in Swiss-Prot (7 proteins, 4 organisms):
- Homo sapiens (Human): POLR2A, DNA-directed RNA polymerase II subunit RPB1 (P24928; physiological direction left-to-right; experimental; PMID:8381534); POLR2B, DNA-directed RNA polymerase II subunit RPB2 (P30876; physiological direction left-to-right; experimental; PMID:8381534)
- Bos taurus (Bovine): POLR2B, DNA-directed RNA polymerase II subunit RPB2 (A5PJW8; physiological direction left-to-right; by similarity); POLR2A, DNA-directed RNA polymerase II subunit RPB1 (G3MZY8; physiological direction left-to-right; curator inference; PMID:9604937)
- Cricetulus griseus (Chinese hamster) (Cricetulus barabensis griseus): POLR2A, DNA-directed RNA polymerase II subunit RPB1 (P11414; physiological direction left-to-right; by similarity)
- Mus musculus (Mouse): Polr2a, DNA-directed RNA polymerase II subunit RPB1 (P08775; physiological direction left-to-right; by similarity); Polr2b, DNA-directed RNA polymerase II subunit RPB2 (Q8CFI7; physiological direction left-to-right; by similarity)

Literature: PMID:8381534, PMID:36271492

These participants make up RHEA:77763: a 3'-end ribonucleotidyl-ribonucleotide-RNA + H2O = a 3'-end ribonucleotide-RNA + a ribonucleoside 5'-phosphate + H(+)
